L-phenylalanine biosynthesis in Bacillus subtilis (strain 168)

Class: Amino-acid biosynthesis

Sub-pathway: phenylpyruvate from prephenate
Step 1 of 1: Prephenate dehydratase, gene pheA (BSU27900), UniProt P21203, EC 4.2.1.51
  prephenate + H(+) = 3-phenylpyruvate + CO2 + H2O [RHEA:21648]
